Drug group: Phenolphthalein
KEGG drug group DG00070

Class
Gastrointestinal agent
DG01770  Laxative

Members
D05456  Phenolphthalein (INN)
D06516  Phenolphthalein, yellow

Comment
ATC code: A06AB04
